Caption: The berberine biosynthetic pathway in Coptis japonica. Berberine biosynthetic enzymes abbreviations are noted as follows: NCS, (S)-norcoclaurine synthase; 6OMT, (S)-norcoclaurine 6-O-methyltransferase; CNMT, (S)-coclaurine-N-methyltransferase; CYP80B2, (S)-N-methylcoclaurine 3′-hydroxylase; 4′OMT, (S)-3′-hydroxy-N-methylcoclaurine-4′-O-methyltransferase; BBE, berberine bridge enzyme; SMT, (S)-scoulerine-9-O-methyltransferase; CYP719A1, (S)-canadine synthase; THBO, (S)-tetrahydroprotoberberine oxidase. Broken lines indicate uncharacterized enzyme reactions.
Paper: Characterization of the Promoter Region of Biosynthetic Enzyme Genes Involved in Berberine Biosynthesis in Coptis japonica. Yasuyuki Yamada, et al. Front Plant Sci. 2016;7:1352. PMC5009119, FIGURE 1
Pathway figure: The berberine biosynthetic pathway in Coptis japonica
